BTK involvement in the FcERI signaling pathway
The current and future landscape of Bruton’s tyrosine kinase inhibitors in allergy. Erica V. Lin, et al. J Allergy Clin Immunol. 2025 Sep;156(3). PMC12309399, F1

BTK is an essential kinase in the signaling pathway downstream of the FcεRI high-affinity IgE receptor. Activation of this pathway plays a role in activation of mast cells and basophils by food, drug, or venom allergens. Additionally, patients with chronic spontaneous urticaria may have IgE against self-antigens such as thyroid peroxidase (TPO) or circulating IgG antibodies against IgE or FcεRI, which are thought to play a role in disease pathogenesis. Figure created with BioRender

Possible Homo sapiens genes, matched automatically to the figure's text: TPO, SYK, BTK, VAV1, FYN, LYN, LAT, GRB2, PDK1
